Drug: Ioglycamic acid (USAN/INN)
KEGG drug D04577

Properties:
  Formula: C18H10I6N2O7
  Exact mass: 1127.4756
  Mol weight: 1127.71

Efficacy:
  Diagnostic aid (radiopaque medium, cholecystographic)

Classification:
  Anatomical Therapeutic Chemical (ATC) classification > V VARIOUS > V08 CONTRAST MEDIA > V08A X-RAY CONTRAST MEDIA, IODINATED > V08AC Watersoluble, hepatotropic X-ray contrast media > V08AC03 Ioglycamic acid

Comment:
  ATC code: V08AC03

Cross-references:
  CAS: 2618-25-9
  PubChem: 47206421
  LigandBox: D04577
  J-GLOBAL: J7.632E
